Relations of Homo sapiens EXOC1 in Comparative Toxicogenomics Database, through Pathway Commons
This database curates links between chemicals and genes. Its gene-to-gene pairs are inferred by rule, often only because both genes are linked to the same chemical, so the cited papers may not show a direct effect.

EXOC1 has its expression controlled by PIK3CA [PMID 20453058].
EXOC1 is affected by (-)-epigallocatechin 3-gallate [PMID 22079256]; 1-chloro-2,4-dinitrobenzene; 2,2',4,4'-Tetrabromodiphenyl ether [PMID 31675489]; 2,4-dibromophenyl 2,4,6-tribromophenyl ether [PMID 31675489]; 3,3',5,5'-tetrabromobisphenol A [PMID 31675489]; FR900359 [PMID 37730182]; Lactic Acid [PMID 30851411]; Resveratrol [PMID 23557933]; aristolochic acid A [PMID 33212167]; benzene [PMID 19162166]; benzo[a]pyrene [PMID 27901495]; benzo[a]pyrene diol epoxide I [PMID 26238291]; bisphenol A [PMID 31601247]; caffeine [PMID 35688186]; cyclosporin A [PMID 25562108]; dicrotophos [PMID 28302478]; ivermectin [PMID 32959892]; methyl methanesulfonate [PMID 23649840]; nickel atom [PMID 23195993]; paracetamol [PMID 22230336]; potassium chromate [PMID 22079256]; sodium arsenite [PMID 30528433]; valproic acid [PMID 29154799].